MNXR202169: reaction in the MetaNetX namespace

Reaction: UDP-alpha-D-glucuronate [side 1] + UDP-alpha-D-xylose [side 2] = UDP-alpha-D-glucuronate [side 2] + UDP-alpha-D-xylose [side 1]
Mass and charge balanced. Transport between compartments.
Compounds:
- UDP-alpha-D-glucuronate (MNXM1104890; chebi:58052), C15H19N2O18P2, charge -3, SMILES O=C1C=CN([C@@H]2O[C@H](COP(=O)([O-])OP(=O)([O-])O[C@H]3O[C@H](C(=O)[O-])[C@@H](O)[C@H](O)[C@H]3O)[C@@H](O)[C@H]2O)C(=O)N1
- UDP-alpha-D-xylose (MNXM1363954; chebi:57632), C14H20N2O16P2, charge -2, SMILES O=C1C=CN([C@@H]2O[C@H](COP(=O)([O-])OP(=O)([O-])O[C@H]3OC[C@@H](O)[C@H](O)[C@H]3O)[C@@H](O)[C@H]2O)C(=O)N1

The same reaction in each source database:
- Rhea 74831: UDP-alpha-D-xylose(in) + UDP-alpha-D-glucuronate(out) = UDP-alpha-D-xylose(out) + UDP-alpha-D-glucuronate(in)
